Arginine Metabolism (SMP0000812, PW000790)

Organism: Escherichia coli
Category: Metabolite Pathway / Metabolic

Description
The metabolism of L-arginine starts with the acetylation of L-glutamic acid resulting in a N-acetylglutamic acid while releasing a coenzyme A and a hydrogen ion. N-acetylglutamic acid is then phosphorylated via an ATP driven acetylglutamate kinase which yields a N-acetyl-L-glutamyl 5-phosphate. This compound undergoes a NDPH dependent reduction resulting in N-acetyl-L-glutamate 5-semialdehyde, which then reacts with L-glutamic acid through a acetylornithine aminotransferase / N-succinyldiaminopimelate aminotransferase to produce an N-acetylornithine. Next N-acetylornithine is deacetylated through a acetylornithine deacetylase yielding an ornithine. L-glutamine is used to synthesize carbamoyl phosphate through the interaction of L-glutamine, water, ATP, and hydrogen carbonate. This reaction yields ADP, L-glutamic acid, phosphate, and hydrogen ion. Carbamoyl phosphate and ornithine are used to catalyze the production of citrulline through an ornithine carbamoyltransferase. Citrulline reacts with L-aspartic acid through an ATP dependent enzyme, argininosuccinate synthase to produce pyrophosphate, AMP and argininosuccinic acid. Argininosussinic acid is then lyase to produce L-arginine and fumaric acid. L-arginine can be metabolized into succinic acid by two different sets of reactions: 1. Arginine reacts with succinyl-CoA through a arginine N-succinyltransferase resulting in N2-succinyl-L-arginine while releasing CoA and Hydrogen Ion. N2-succinyl-L-arginine is then dihydrolase to produce a N2-succinyl-L-ornithine through a N-succinylarginine dihydrolase which in turn reacts with oxoglutaric acid through succinylornithine transaminase resulting in L-glutamic acid and N2-succinyl-L-glutamic acid 5-semialdehyde. Next N2-succinyl-L-glutamic acid 5-semialdehyde reacts with a NAD dependent dehydrogenase resulting in N2-succinylglutamate and releases NADH and hydrogen ion. Finally, N2-succinylglutamate reacts with water through a succinylglutamate desuccinylase resulting in L-glutamic acid and a succinic acid. The succinic acid is then incorporated in the TCA cycle 2. Argine reacts with carbon dioxide and a hydrogen ion through a biodegradative arginine decarboxylase, resulting in Agmatine. Agmatine is transformed into putrescine by reacting with water and an agmatinase, and releasing urea. Putrescine can be metabolized by reaction with either l-glutamic acid or oxoglutaric acid. If putrescine reacts with L-glutamic acid, it reacts through an ATP mediated gamma-glutamylputrescine producing a hydrogen ion, ADP, phosphate and gamma-glutamyl-L-putrescine. Gamma-glutamyl-L-putrescine is reduced via interactions with oxygen, water and a gamma-glutamylputrescine oxidoreductase resulting in ammonium, hydrogen peroxide and 4-gamma-glutamylamino butanal. Dehydrogenated through a NADP mediated reaction lead by gamma-glutamyl-gamma-aminobutaryaldehyde dehydrogenase, 4-gamma-glutamylamino butanal is converted into hydrogen ions, NADPH and 4-glutamylamino butanoate. In turn, the latter compound reacts with water through a gamma-glutamyl-gamma-aminobutyrate hydrolase resulting in L-glutamic acid and Gamma aminobutyric acid. On the other hand, if putrescine reacts with oxoglutaric acid through a putrescine aminotransferase, it results in L-glutamic acid, and a 4-aminobutyraldehyde, which continues and reacts with water through a NAD dependent gamma aminobutyraldehyde dehydrogenase resulting in hydrogen ion, NADH and gamma-aminobutyric acid. Gamma Aaminobutyric acid reacts with oxoglutaric acid through 4-aminobutyrate aminotransferase resulting in L-glutamic acid and succinic acid semialdehyde. Succinic acid semialdehyde then reacts with either NADP or NAD to produce succinic acid through succinate-semialdehyde dehydrogenase or aldehyde dehydrogenase-like protein yneI respectively. Succinic acid can then be integrated in the TCA cycle.

Proteins
Succinate-semialdehyde dehydrogenase [NADP+] (gabD, P25526); Arginine N-succinyltransferase (astA, P0AE37); Gamma-glutamylputrescine oxidoreductase (puuB, P37906); Aldehyde dehydrogenase-like protein yneI (sad, P76149); Biodegradative arginine decarboxylase (adiA, P28629); Acetylornithine/succinyldiaminopimelate aminotransferase (argD, P18335); CREB3L2-PPARgamma (Q86WD1); Ornithine carbamoyltransferase chain F (argF, P06960); Gamma-glutamylputrescine synthetase (puuA, P78061); Carbamoyl-phosphate synthase small chain (carA, P0A6F1); Ornithine carbamoyltransferase chain I (argI, P04391); Argininosuccinate synthase (argG, P0A6E4); Acetylglutamate kinase (argB, P0A6C8); Carbamoyl-phosphate synthase large chain (carB, P00968); Putrescine aminotransferase (patA, P42588); Gamma-glutamyl-gamma-aminobutyrate hydrolase (puuD, P76038); N-succinylglutamate 5-semialdehyde dehydrogenase (astD, P76217); N-succinylarginine dihydrolase (astB, P76216); Succinylglutamate desuccinylase (astE, P76215); 4-aminobutyrate aminotransferase_ (puuE, P50457); 4-aminobutyrate aminotransferase (gabT, P22256); Acetylornithine deacetylase (argE, P23908); Gamma-glutamyl-gamma-aminobutyraldehyde dehydrogenase (puuC, P23883); Agmatinase (speB, P60651); Succinylornithine transaminase (astC, P77581); Gamma-aminobutyraldehyde dehydrogenase (patD, P77674); Argininosuccinate lyase (argH, P11447); N-acetyl-gamma-glutamyl-phosphate reductase (argC, P11446)

Metabolites
4-(Glutamylamino) butanoate; 4-(γ-glutamylamino)butanal; 4-Aminobutyraldehyde; Acetic acid; Acetyl-CoA; Adenosine diphosphate; Adenosine monophosphate; Adenosine triphosphate; Agmatine; Ammonium; Argininosuccinic acid; Carbamoyl phosphate; Carbon dioxide; Citrulline; Coenzyme A; Fumaric acid; Hydrogen Ion; Hydrogen carbonate; Hydrogen peroxide; L-Arginine; L-Aspartic acid; L-Glutamic acid; L-Glutamine; N-Acetyl-L-glutamate 5-semialdehyde; N-Acetyl-L-glutamic acid; N-Acetyl-L-glutamyl 5-phosphate; N-Acetylornithine; N2-Succinyl-L-glutamic acid 5-semialdehyde; N2-Succinyl-L-ornithine; N2-succinyl-L-arginine; N2-succinylglutamate; NAD; NADH; NADP; NADPH; Ornithine; Oxoglutaric acid; Oxygen; Phosphate; Putrescine; Pyrophosphate; Succinic acid; Succinic acid semialdehyde; Succinyl-CoA; Urea; Water; γ-Aminobutyric acid; γ-glutamyl-L-putrescine

Reactions
1. Water + Hydrogen carbonate + L-Glutamine + 2 Adenosine triphosphate => 2 Adenosine diphosphate + L-Glutamic acid + 2 Hydrogen Ion + Carbamoyl phosphate + Phosphate; catalysed by carbamoyl phosphate synthetase (carB, carA); EC 6.3.5.5
2. L-Glutamic acid + Acetyl-CoA => Coenzyme A + Hydrogen Ion + N-Acetyl-L-glutamic acid; catalysed by N-acetylglutamate synthase
3. N-Acetyl-L-glutamic acid + Adenosine triphosphate => Adenosine diphosphate + N-Acetyl-L-glutamyl 5-phosphate; catalysed by acetylglutamate kinase (argB); EC 2.7.2.8
4. Hydrogen Ion + N-Acetyl-L-glutamyl 5-phosphate + NADPH => Phosphate + N-Acetyl-L-glutamate 5-semialdehyde + NADP; catalysed by N-acetyl-gamma-glutamyl-phosphate reductase (argC); in Cytosol
5. N-Acetyl-L-glutamate 5-semialdehyde + L-Glutamic acid => Oxoglutaric acid + N-Acetylornithine; catalysed by acetylornithine aminotransferase / N-succinyldiaminopimelate aminotransferase (argD); EC 2.6.1.11
6. Water + N-Acetylornithine => Ornithine + Acetic acid; catalysed by acetylornithine deacetylase (argE)
7. Carbamoyl phosphate + Ornithine => Phosphate + Hydrogen Ion + Citrulline; catalysed by ornithine carbamoyltransferase (argF, argI); EC 2.1.3.3; in Cytosol
8. L-Aspartic acid + Citrulline + Adenosine triphosphate => Adenosine monophosphate + Argininosuccinic acid + Pyrophosphate; catalysed by argininosuccinate synthase (argG)
9. Argininosuccinic acid => Fumaric acid + L-Arginine; catalysed by Argininosuccinate lyase (argH); EC 4.3.2.1
10. L-Arginine + Hydrogen Ion => Agmatine + Carbon dioxide; catalysed by arginine decarboxylase (adiA); EC 4.1.1.19
11. Agmatine + Water => Urea + Putrescine; catalysed by agmatinase (speB); EC 3.5.3.11; in Cytosol
12. Oxoglutaric acid + Putrescine => 4-Aminobutyraldehyde + L-Glutamic acid; catalysed by Putrescine aminotransferase (patA); EC 2.6.1.82
13. 4-Aminobutyraldehyde + Water + NAD => NADH + Hydrogen Ion + γ-Aminobutyric acid; catalysed by γ-aminobutyraldehyde dehydrogenase (patD); EC 1.2.1.19
14. Oxoglutaric acid + γ-Aminobutyric acid => L-Glutamic acid + Succinic acid semialdehyde; catalysed by 4-aminobutyrate aminotransferase (puuE, gabT); EC 2.6.1.19
15. NADP + Succinic acid semialdehyde + Water => 2 Hydrogen Ion + Succinic acid + NADPH; catalysed by succinate-semialdehyde dehydrogenase (NADP+) (gabD); EC 1.2.1.79; in Cytosol
16. Water + NAD + Succinic acid semialdehyde => Succinic acid + NADH + 2 Hydrogen Ion; catalysed by NAD+-dependent succinate semialdehyde dehydrogenase (sad); EC 1.2.1.16
17. L-Glutamic acid + Putrescine + Adenosine triphosphate => Adenosine diphosphate + γ-glutamyl-L-putrescine + Hydrogen Ion + Phosphate; catalysed by GLUTAMINE-PUTRESCINE LIGASE (puuA); EC 6.3.1.11
18. γ-glutamyl-L-putrescine + Water + Oxygen => Hydrogen peroxide + Ammonium + 4-(γ-glutamylamino)butanal; catalysed by Gamma-glutamylputrescine oxidoreductase (puuB); EC 1.4.3.-
19. Water + NADP + 4-(γ-glutamylamino)butanal => 2 Hydrogen Ion + 4-(Glutamylamino) butanoate + NADPH; catalysed by Gamma-glutamyl-gamma-aminobutyraldehyde dehydrogenase (puuC); EC 1.2.1.5
20. 4-(Glutamylamino) butanoate + Water => γ-Aminobutyric acid + L-Glutamic acid; catalysed by γ-glutamyl-γ-aminobutyrate hydrolase (puuD); EC 3.5.1.94; in Cytosol
21. L-Arginine + Succinyl-CoA => Coenzyme A + Hydrogen Ion + N2-succinyl-L-arginine; catalysed by Arginine N-succinyltransferase (astA); EC 2.3.1.109
22. 2 Water + 2 Hydrogen Ion + N2-succinyl-L-arginine => 2 Ammonium + Carbon dioxide + N2-Succinyl-L-ornithine; catalysed by succinylarginine dihydrolase (astB); EC 3.5.3.23
23. Oxoglutaric acid + N2-Succinyl-L-ornithine => N2-Succinyl-L-glutamic acid 5-semialdehyde + L-Glutamic acid; catalysed by succinylornithine transaminase (astC); EC 2.6.1.81
24. N2-Succinyl-L-glutamic acid 5-semialdehyde + Water + NAD => NADH + 2 Hydrogen Ion + N2-succinylglutamate; catalysed by N-succinylglutamate 5-semialdehyde dehydrogenase (astD); EC 1.2.1.71
25. Water + N2-succinylglutamate => Succinic acid + L-Glutamic acid; catalysed by Succinylglutamate desuccinylase (astE); EC 3.5.1.96

Linked pathways
TCA Cycle (SMP0000802) via Succinic acid

References
PMID 17074904, PMID 14168690, PMID 16504055, PMID 12633501, PMID 2851495, PMID 8265357, PMID 9278503, PMID 2199330, PMID 16738553, PMID 6382166